Ortholog: ESX secretion system ATPase EccB
KEGG ortholog K27085
Symbol: eccB

Functional classification
  KEGG Orthology (KO) > Brite Hierarchies > Protein families: signaling and cellular processes > Secretion system
  Secretion system > Type VII secretion system > ESX secretion system protein

Genes in model organisms
  Mycobacterium tuberculosis H37Rv: eccB3, eccB5, eccB4, eccB1, eccB2

Cross-references
  COG: COG3266
  TC: 3.A.24.1 3.A.24.2 3.A.24.3 3.A.24.4 3.A.24.5

References
  Bitter W et al. Systematic genetic nomenclature for type VII secretion systems. PLoS Pathog 5:e1000507 (2009) doi:10.1371/journal.ppat.1000507
